HERC2P3 (Homo sapiens): relations recorded in Comparative Toxicogenomics Database

HERC2P3 is affected by 2-palmitoylglycerol [PMID 37199045]; doxorubicin [PMID 29803840]; sunitinib [PMID 31533062]; tris(2-butoxyethyl) phosphate [PMID 29024780].